HECTD3 (Homo sapiens): relations recorded in PhosphoSitePlus

HECTD3 has its phosphorylation controlled by MAPK1 [PMID 28716524].